MNXR201399: reaction in the MetaNetX namespace

Reaction: reduced [NADPH--hemoprotein reductase] + 6-deoxo-28-norcastasterone + O2 = oxidized [NADPH--hemoprotein reductase] + 6alpha-hydroxy-28-norcastasterone + H2O
Not balanced or not checked.
Compounds:
- reduced [NADPH--hemoprotein reductase] (MNXM1090405; rheaG:11964)
- 6-deoxo-28-norcastasterone (MNXM1376329; chebi:188995), C27H48O4, charge 0, SMILES CC(C)C[C@@H](O)[C@H](O)[C@@H](C)[C@H]1CC[C@H]2[C@@H]3CC[C@H]4C[C@H](O)[C@H](O)C[C@]4(C)[C@H]3CC[C@]12C
- O2 (MNXM735438; chebi:15379), O2, charge 0, SMILES O=O
- oxidized [NADPH--hemoprotein reductase] (MNXM1090406; rheaG:11965)
- 6alpha-hydroxy-28-norcastasterone (MNXM1376330; chebi:188996), C27H48O5, charge 0, SMILES CC(C)C[C@@H](O)[C@H](O)[C@@H](C)[C@H]1CC[C@H]2[C@@H]3C[C@H](O)[C@H]4C[C@H](O)[C@H](O)C[C@]4(C)[C@H]3CC[C@]12C
- H2O (WATER; mnx:WATER), H2O, charge 0, SMILES [H]O[H]

The same reaction in each source database:
- Rhea 70151: 6-deoxo-28-norcastasterone + reduced [NADPH--hemoprotein reductase] + O2 = 6alpha-hydroxy-28-norcastasterone + oxidized [NADPH--hemoprotein reductase] + H2O + H(+)
